# Hoyeraal-Hreidarsson syndrome
KEGG disease H00788
Also called: X-linked dyskeratosis congenita
Category: Ribosomopathy

Hoyeraal-Hreidarsson syndrome is an X-linked recessive disorder considered to be a severe variant of dyskeratosis congenita. It is a multisystem disorder characterized by intrauterine growth retardation, microcephaly, cerebellar hypoplasia, bone marrow failure associated with immunodeficiency. A missense mutation in the DKC1 gene and premature short telomeres were found in the disease.

Genes:
- DKC1 (dyskerin pseudouridine synthase 1)

Pathways:
- Ribosome biogenesis in eukaryotes (hsa03008)

Parent group:
- Dyskeratosis congenita

Classification:
- Human diseases in ICD-11 classification > 03 Diseases of the blood or blood-forming organs > Anaemias or other erythrocyte disorders > 3A70  Aplastic anaemia

Cross-references:
- ICD-11: 3A70.0
- MeSH: D019871 C536068
- OMIM: 305000

References:
- Sznajer Y et al. Further delineation of the congenital form of X-linked dyskeratosis congenita (Hoyeraal-Hreidarsson syndrome). Eur J Pediatr 162:863-7 (2003) PMID:14648217 [description, gene]
- Valera ET et al. Genomic instability in Hoyeraal-Hreidarsson syndrome. Pediatr Blood Cancer 54:779-80 (2010) PMID:20205257 [description, gene]
